Role and regulatory mechanism of m6A methylation in the nervous system
The role and regulatory mechanism of m6A methylation in the nervous system. Lingling Jiang, et al. Front Genet. 2022;13:962774. PMC9474891, F2

m6A modification dysfunction related diseases in the central nervous system. Abbreviations: AD (Alzheimer’s disease), PD (Parkinson’s disease), GBM (Glioblastoma), MDD (Major depressive disorder), Aβ (amyloid-β), Tau (Tau protein), mTOR (Mammalian target of rapamycin signaling pathway), Ephrin-B2 (erythropoietin-producing hepatocyte receptor-interacting-B2), MGMT (O6-methylguanine-DNA methyltransferase), APNG (alkylpurine-DNA-N-glycosylase), SRSF7 (Serine/arginine-rich splicing factor 7), pri-miR-10a (primary microRNA-10a), FOXM1 (transcription factor FOXM1), HK2 (Hexokinase 2), ADRB2 (Adrenoceptor beta 2), CaMKII (Calcium-calmodulin-dependent protein kinase II), CREB (cAMP response element-binding protein), miR-335 (microRNA-335), miR-421-3P (microRNA-421-3p).

Candidate Homo sapiens genes, from OCR of the figure and alias matching: METTL14, METTL3, HNRNPA2B1, FTO, HNRNPC, MTOR, SRSF7, MGMT, FOXM1, HK2, ADRB2, WTAP, IGFBP2
Candidate Mus musculus genes, from OCR of the figure and alias matching: Mettl14, Mettl3, Hnrnpa2b1, Fto, Hnrnpc, Mtor, Ad, Pd, Srsf7, Mgmt, Foxm1, Hk2, Adrb2, Wtap, Igfbp2
